Mitochondrial Injury
Key event 1547, AOP-Wiki

Level of organisation: Cellular
Upstream events: Increase, Oxidative Stress
Downstream events: Increase, Cytochrome c release

Part of:
- Mitochondrial complex inhibition leading to liver injury (AOP 273, as key event)
- Calcium overload in dopaminergic neurons of the substantia nigra leading to parkinsonian motor deficits (AOP 464, as key event)